Pathway figure: Exercise promotes growth factors for better treatment of PD
Paper: Exercise as a multitarget therapy: modulating myokines, neurotrophins, and inflammation in Parkinson’s disease. Wei-Qi Li, et al. Front Aging Neurosci. 2025;17(NA). PMC12417431, F3
Automatic matches of the figure's words to Homo sapiens gene names (unchecked): TRPV1, IGF1R, SIRT1, PTEN, NGF

Caption: Exercise promotes growth factors for better treatment of PD. Exercise increases growth factors—IGF-1, VEGF, NGF. The elevated IGF level, after binding to IGF-1R, promotes the protection of dopaminergic neurons in the SNpc through the PI3K/Akt pathway by estrogen. VEGF and NGF through bone marrow derived stroma cell (BMSC), cAMP responsive element-binding protein (CREB) and other pathway receptors, promotes the survival of dopaminergic neurons and inhibits the progression of neurodegenerative diseases
